SSTR2 (somatostatin receptor 2)
Homo sapiens, PhosphoSitePlus regulatory sites

Protein type: GPCR, family 1; Membrane protein, integral; Membrane protein, multi-pass; Receptor, GPCR
UniProt: P30874

Modified sites with a known effect (7):
- Y71 phosphorylation: VIYVILRyAKMKTIT | domain 7tm_1 | function: molecular association, regulation | process: apoptosis, induced | protein binding: PIK3R1 (induced) | note: complex with PIK3R1 dissociates in the presence of somatostatin | PMID 16917505
- S341 phosphorylation: GTDDGERsDSKQDKS | function: receptor desensitization, induced; receptor internalization, induced; receptor recycling, induced; receptor internalization, altered | PMID 21330405; 21343287; 22538189; 24565897; 24637622; 25012983
- S343 phosphorylation: DDGERSDsKQDKSRL | function: receptor desensitization, induced; receptor internalization, induced; receptor recycling, induced; receptor internalization, altered | PMID 21330405; 21343287; 22538189; 24565897; 24637622; 25012983
- T353 phosphorylation: DKSRLNEtTETQRTL | function: receptor internalization, induced; receptor desensitization, induced; receptor recycling, induced | PMID 24565897; 24637622
- T354 phosphorylation: KSRLNETtETQRTLL | function: receptor internalization, induced; receptor desensitization, induced; receptor recycling, induced | PMID 24565897; 24637622
- T356 phosphorylation: RLNETTEtQRTLLNG | function: receptor internalization, induced; receptor desensitization, induced; receptor recycling, induced | PMID 24565897; 24637622
- T359 phosphorylation: ETTETQRtLLNGDLQ | function: receptor internalization, induced; receptor desensitization, induced; receptor recycling, induced | PMID 24565897; 24637622
